# Mesocarb (INN)
KEGG drug D12716
Also called: Sydnocarb

[Properties]
Formula: C18H18N4O2
Exact mass: 322.1430
Mol weight: 322.36

[Efficacy]
Dopamine reuptake inhibitor

[Targets]
SLC6A3 (DAT1)

[Pathways of the targets]
Synaptic vesicle cycle (hsa04721)
Dopaminergic synapse (hsa04728)

[Classification]
Target-based classification of drugs > Transporters > Solute carrier family > SLC6 > SLC6A3 (DAT1)
Narcotics and psychotropics in Japan [br08308.html] > Psychotropics by Cabinet order Article 3 (78 substances)

[Cross-references]
CAS: 34262-84-5
PubChem: 497621129
